Type: synthetic organic, approved drug

Targets:
1. 5-HT1A receptor [HTR1A] (agonist, partial agonist; pKi 7.7-8.0; human; PMID 1386736, 9760039, 9550290)
2. 5-HT7 receptor [Htr7] (agonist, partial agonist; pKi 6.4; rat; PMID 8397408)
3. 5-HT7 receptor [Htr7] (antagonist; pKi 6.4; mouse; PMID 8394987)

Ligand: buspirone